Reaction: (1R,4S)-menthone + H(+) + O2 + NADPH = (4R,7S)-7-isopropyl-4-methyloxepan-2-one + NADP(+) + H2O
Mass and charge balanced.

The same reaction in each source database:
- KEGG: (-)-Menthone + NADPH + H+ + Oxygen <=> (4R,7S)-7-Isopropyl-4-methyloxepan-2-one + NADP+ + H2O
- MetaCyc: a menthone + NADPH + H+ + dioxygen => a 7-isopropyl-4-methyloxepan-2-one + NADP+ + H2O
- MetaCyc: (-)-menthone + NADPH + H+ + dioxygen => (4R,7S)-7-isopropyl-4-methyloxepan-2-one + NADP+ + H2O
- Rhea: (1R,4S)-menthone + NADPH + O2 + H(+) = (4R,7S)-7-isopropyl-4-methyloxepan-2-one + NADP(+) + H2O
- Rhea: menthone + NADPH + O2 + H(+) = 7-isopropyl-4-methyloxepan-2-one + NADP(+) + H2O
- ModelSEED: NADPH + O2 + H+ + l-Menthone = H2O + NADP + Mentholactone
- ModelSEED: NADPH + O2 + H+ + Menthones = H2O + NADP + 7-isopropyl-4-methyloxepan-2-ones

Names: (-)-menthone,NADPH:oxygen oxidoreductase; 1-hydroxy-2-oxolimonene 1,2-monooxygenase; MMKMO; R08925; dihydrocarvone 1,2-monooxygenase; monocyclic monoterpene ketone monooxygenase; RXN-9440.c
EC numbers: 1.14.13.105 (monocyclic monoterpene ketone monooxygenase)
Source identifiers: KEGG R08925, MetaCyc RXN-9440, MetaCyc RXN-9441, Rhea 32431, Rhea 55016, ModelSEED rxn13988, ModelSEED rxn25571
MetaNetX MNXR112416
